Drug: Digestive enzyme with bionattomin
KEGG drug D08833
Also called: Shin dreiase (TN)

## Efficacy
  Digestant (enzyme)

## Interactions
  DDI search

## Cross-references
  PubChem: 96025516
